# ZNF558 (zinc finger protein 558)

Organism: Homo sapiens
Source: CollecTRI2
Regulator class: DNA-binding transcription factor
Content: signed links from curated resources and from text mining of abstracts (ExTRI2); counts in brackets are statements of an increase or a decrease

Targets with no sign in the literature, given a positive sign by the database's default rules (1):
- SPATA18 (spermatogenesis associated 18): ExTRI2; PMID 34624206
